OptFlux repository model AraGEM: Coniferyl alcohol drain
Organism: Arabidopsis thaliana
1 reaction.

reaction | equation | compartment | EC | gene rule | PMID
Bc27 | Coniferyl alcohol_c [cytosol] → Coniferyl alcohol_biomass [biomass] | several | - | - | -